Complex: CD1B-B2M complex
Organism: Homo sapiens
Complex Portal accession: CPX-647
Also called: Beta-2-microglobulin - CD1b complex
Assembly: Heterodimer

An antigen-presenting complex that binds self and non-self lipid and glycolipid antigens and presents them to T-cell receptors on natural killer T-cells. The antigen binding specificity of CD1B is very broad in terms of length of the acyl chains. CD1B also presents endogenous gangliosides, such as GM1, to specific T cells, suggesting their involvement in autoimmune diseases such as multiple sclerosis.

Properties: The antigen-binding groove houses four interlinked hydrophobic channels denoted as A prime, C prime, F prime and T prime. Total volume of the binding groove is 2200 A^3 and can accomodate hydrophobic chains of up to 80 carbons.

Gene Ontology: endogenous lipid antigen binding (GO:0030883); exogenous lipid antigen binding (GO:0030884)

Components:
- CD1B (T-cell surface glycoprotein CD1b, UniProt P29016), 1 copy
- B2M (Beta-2-microglobulin, UniProt P61769), 1 copy

PDB structures: 3t8x, 1gzp, 1gzq, 1uqs, 2h26
Evidence: physical interaction evidence used in manual assertion (ECO:0000353); intact:EBI-1033789
References: PMID 12118248, PMID 14764708, PMID 16874306